Ligand: compound 8a [PMID: 23713581]
Type: synthetic organic

Targets:
1. protein tyrosine phosphatase non-receptor type 22 [PTPN22] (inhibitor, inhibition; pIC50 6.8; human; PMID 23713581)
2. RTP Type M [PTPRM] (inhibitor, inhibition; pIC50 5.2; human; PMID 23713581)